PIF1: pathway-derived functional interactions
Reactome functional interaction network. Organism: Homo sapiens.

- PIF1 acts on [activation, catalysis] DKC1, TERT.
- PIF1 acts on [activation] HSP90AA1, PTGES3.
- PIF1 acts on [catalysis] ACD, GAR1, NHP2, NOP10, POT1, RTEL1, TERF1, TERF2, TERF2IP, TINF2, WRAP53.